MNXR170590: reaction in the MetaNetX namespace

Reaction: UDP (MNXM1102128) + H(+) (MNXM1) + calcidiol 3-O-(beta-D-glucuronide) (MNXM745759) = UDP-alpha-D-glucuronate (MNXM1104890) + calcidiol (MNXM1371240)
Mass and charge balanced.

The same reaction in each source database:
- Rhea 55844: calcidiol + UDP-alpha-D-glucuronate = calcidiol 3-O-(beta-D-glucuronide) + UDP + H(+)
